Organism: Plasmodium falciparum 3D7
Source: Malaria Parasite Metabolic Pathways (MPMP)

Roles in the map and the genes that fill them:
- PF3D7_1106300
- PF3D7_0909400
- PF3D7_1032100: mRNA-decapping enzyme subunit 1, putative
- PF3D7_1308900: mRNA-decapping enzyme 2, putative
- PF3D7_1124400: U6 snRNA-associated Sm-like protein LSm1, putative
- PF3D7_0520300
- PF3D7_0819900: U6 snRNA-associated Sm-like protein LSm3, putative
- PF3D7_1443300: U6 snRNA-associated Sm-like protein LSm5, putative
- PF3D7_1325000: U6 snRNA-associated Sm-like protein LSm6, putative
- PF3D7_1209200: U6 snRNA-associated Sm-like protein LSm7, putative
- PF3D7_1474900: trailer hitch homolog, putative
- PF3D7_0320800: ATP-dependent RNA helicase DDX6
- PF3D7_0315100
- PF3D7_1005500: regulator of nonsense transcripts 1, putative
- PF3D7_0925800: regulator of nonsense transcripts 2, putative
- PF3D7_1327700: regulator of nonsense transcripts 3B, putative
- PF3D7_0811300
- PF3D7_0507600: protein caf40, putative
- PF3D7_1417200: CCR4-NOT transcription complex subunit not1, putative
- PF3D7_1103800: CCR4-NOT transcription complex subunit not1-g, putative
- PF3D7_1128600: CCR4-NOT transcription complex subunit 2, putative
- PF3D7_1006100: CCR4-NOT transcription complex subunit 5, putative
- PF3D7_0519500
- PF3D7_0107200: ccr4 domain-containing protein 3, putative
- PF3D7_0319200: ccr4 domain-containing protein 4, putative
- PF3D7_0217500: Calcium-dependent protein kinases; CDPK1
- PF3D7_0414500: RNA-binding protein, putative
- PF3D7_0205500: DNA-directed RNA polymerase II 16 kDa subunit, putative
- PF3D7_1404000: DNA-directed RNA polymerase II subunit RPB4, putative
- PF3D7_0419600: ran-specific GTPase-activating protein 1, putative
- PF3D7_1436900: histidine triad protein, putative
- PF3D7_1349400: cytidine and deoxycytidylate deaminase, putative
- PF3D7_0807100: parasite specific helicase 3
- PF3D7_1224300: polyadenylate-binding protein 1, putative
- PF3D7_1409800: CUGBP Elav-like family member 2
- PF3D7_0916700: RNA-binding protein musashi, putative
- PF3D7_0814200: DNA/RNA-binding protein Alba 1
- PF3D7_1347500: DNA/RNA-binding protein Alba 4
- PF3D7_1006200: DNA/RNA-binding protein Alba 3
- PF3D7_1346300
- PF3D7_0310300: phosphoglycerate mutase, putative
- PF3D7_1443500: poly(A)-specific ribonuclease PARN, putative
- PF3D7_1235300: CCR4-NOT transcription complex subunit 4, putative

Pathway name: Encoded proteins that could be constituents of P-bodies

Category: Genetic Information Processing > Transcription - RNA modification and degradation
